Curated chemical-gene interactions, Comparative Toxicogenomics Database
Organism: Rattus norvegicus

The compound results in increased expression of mRNA:
- Afp, Hras, Myc (PMID 15173389)

Compound: Nucleosides (MeSH D009705)
